EC 2.3.1.79: maltose O-acetyltransferase (BRENDA)
Synonyms: maa gene product, maltose transacetylase, MAT

Freundlieb, S.; Boos, W. Maltose transacetylase of Escherichia coli: A preliminary report (1982), Ann. Microbiol., 133 A, 181-189.
Organisms: Escherichia coli
Natural substrates and products: acetyl-CoA + maltose -> CoA + 6-O-acetyl-alpha-D-glucopyranosyl-(1->4)-D-glucose
Substrates and products: acetyl-CoA + maltodextrin -> CoA + ?; acetyl-CoA + maltotriose -> CoA + 6-O-acetyl-alpha-D-glucopyranosyl-(1->4)-alpha-D-glucopyranosyl-(1->4)-D-glucopyranose; acetyl-CoA + thiomaltose -> CoA + 4-S-(6-O-acetyl-alpha-D-glucopyranosyl)-4-thio-D-glucopyranose

Brand, B.; Boos, W. Maltose transacetylase of Escherichia coli. Mapping and cloning of its structural, gene, mac, and characterization of the enzyme as a dimer of identical polypeptides with a molecular weight of 20,000 (1991), J. Biol. Chem., 266, 14113-14118.
Organisms: Escherichia coli
Natural substrates and products: acetyl-CoA + maltose -> CoA + 6-O-acetyl-alpha-D-glucopyranosyl-(1->4)-D-glucose
Substrates and products: acetyl-CoA + D-fructose -> CoA + 6-O-acetyl-D-fructose; acetyl-CoA + D-galactose -> CoA + 6-O-acetyl-D-galactose; acetyl-CoA + D-glucose -> CoA + acetyl-D-glucose; acetyl-CoA + D-mannose -> CoA + 6-O-acetyl-D-mannose; acetyl-CoA + maltooligosaccharide -> CoA + ?; acetyl-CoA + maltotriose -> CoA + 6-O-acetyl-alpha-D-glucopyranosyl-(1->4)-alpha-D-glucopyranosyl-(1->4)-D-glucopyranose; acetyl-CoA + triethanolamine -> CoA + acetyl-triethanolamine; rhamnose, arabinose, lactose, isopropyl-1-thio-beta-D-galactoside and trehalose are not substrates
Inhibitors (-): CoA-SH (product inhibition)
KM: 0.018 mM for acetyl-CoA; 40 mM for triethanolamine; 62 mM for D-glucose; 90 mM for maltose
Specific activity: 24.8 µmol/min/mg
Subunits: dimer (2 * 20000, SDS-PAGE)
Molecular weight: 20000 Da (2 * 20000, SDS-PAGE); 40000 Da (gel filtration)
Storage: -70°C, enzyme stored frozen in presence of 0.1% 2-mercaptoethanol and 40% glycerol without appreciable loss of activity
Cloning: cloning of the structural gene mac

Lo Leggio, L.; Dal Degan, F.; Poulsen, P.; Moeller Andersen, S.; Larsen, S. The structure and specificity of Escherichia coli maltose acetyltransferase give new insight into the LacA family of acyltransferases (2003), Biochemistry, 42, 5225-5235.
Organisms: Bacillus subtilis, Escherichia coli
Protein: maa (P37515) [Bacillus subtilis]; maa (P77791) [Escherichia coli]
Natural substrates and products: acetyl-CoA + maltose -> CoA + 6-O-acetyl-alpha-D-glucopyranosyl-(1->4)-D-glucose [Escherichia coli, Bacillus subtilis]
Substrates and products: acetyl-CoA + 3-O-methyl-D-glucopyranose -> CoA + 6-O-acetyl-3-O-methyl-D-glucopyranose [Escherichia coli]; acetyl-CoA + 4-nitrophenyl alpha-D-glucopyranoside -> CoA + 4-nitrophenyl 6-O-acetyl-alpha-D-glucopyranoside [Escherichia coli]; acetyl-CoA + 4-nitrophenyl alpha-D-maltoside -> CoA + 4-nitrophenyl 4-O-(6-O-acetyl-alpha-D-glucopyranosyl)-alpha-D-glucopyranoside [Escherichia coli]; acetyl-CoA + 4-nitrophenyl beta-D-glucopyranoside -> CoA + 4-nitrophenyl 6-O-acetyl-beta-D-glucopyranoside [Escherichia coli]; acetyl-CoA + 4-nitrophenyl beta-D-maltoside -> CoA + 4-nitrophenyl 4-O-(6-O-acetyl-alpha-D-glucopyranosyl)-beta-D-glucopyranoside [Escherichia coli]; acetyl-CoA + D-fructose -> CoA + 6-O-acetyl-D-fructose [Escherichia coli]; acetyl-CoA + D-galactose -> CoA + 6-O-acetyl-D-galactose [Escherichia coli]; acetyl-CoA + D-glucosamine -> CoA + 6-O-acetyl-D-glucosamine [Escherichia coli]; acetyl-CoA + D-glucose -> CoA + acetyl-D-glucose [Escherichia coli]; acetyl-CoA + D-mannose -> CoA + 6-O-acetyl-D-mannose [Escherichia coli]; acetyl-CoA + isomaltose -> CoA + 6-O-(6-O-acetyl-alpha-D-glucopyranosyl)-D-glucopyranose [Escherichia coli]; acetyl-CoA + isopropyl beta-D-thiogalactoside -> CoA + isopropyl 6-O-acetyl-beta-D-thiogalactoside [Escherichia coli]; acetyl-CoA + isopropyl beta-D-thioglucopyranoside -> CoA + isopropyl 6-O-acetyl-beta-D-thioglucopyranoside [Escherichia coli]; acetyl-CoA + lactose -> CoA + 4-O-(6-O-acetyl-beta-D-galactopyranosyl)-beta-D-glucopyranose [Escherichia coli]; acetyl-CoA + maltoheptaose -> CoA + acetyl-maltoheptaose [Escherichia coli]; acetyl-CoA + maltohexaose -> CoA + acetyl-maltohexaose [Escherichia coli]; acetyl-CoA + maltopentaose -> CoA + 6-O-acetyl-alpha-D-glucopyranosyl-(1->4)-alpha-D-glucopyranosyl-(1->4)-alpha-D-glucopyranosyl-(1->4)-alpha-D-glucopyranosyl-(1->4)-D-glucopyranose [Escherichia coli]; acetyl-CoA + maltotetraose -> CoA + 6-O-acetyl-alpha-D-glucopyranosyl-(1->4)-alpha-D-glucopyranosyl-(1->4)-alpha-D-glucopyranosyl-(1->4)-D-glucopyranose [Escherichia coli]; acetyl-CoA + methyl alpha-D-glucopyranoside -> CoA + methyl 6-O-acetyl-alpha-D-glucopyranoside [Escherichia coli]; acetyl-CoA + methyl beta-D-glucopyranoside -> CoA + methyl 6-O-acetyl-beta-D-glucopyranoside [Escherichia coli]; acetyl-CoA + n-decyl beta-D-glucopyranoside -> CoA + n-decyl 6-O-acetyl-beta-D-glucopyranoside [Escherichia coli]; acetyl-CoA + n-decyl beta-D-maltoside -> CoA + n-decyl 4-O-(6-O-acetyl-alpha-D-glucopyranosyl)-beta-D-glucopyranoside [Escherichia coli]; acetyl-CoA + n-dodecyl beta-D-maltoside -> CoA + n-dodecyl 4-O-(6-O-acetyl-alpha-D-glucopyranosyl)-beta-D-glucopyranoside [Escherichia coli]; acetyl-CoA + n-heptyl beta-D-glucopyranoside -> CoA + n-heptyl 6-O-acetyl-beta-D-glucopyranoside [Escherichia coli]; acetyl-CoA + n-heptyl beta-D-thioglucopyranoside -> CoA + n-heptyl 6-O-acetyl-beta-D-thioglucopyranoside [Escherichia coli]; acetyl-CoA + n-hexyl beta-D-glucopyranoside -> CoA + n-hexyl 6-O-acetyl-beta-D-glucopyranoside [Escherichia coli]; acetyl-CoA + n-nonyl beta-D-glucopyranoside -> CoA + n-nonyl 6-O-acetyl-beta-D-glucopyranoside [Escherichia coli]; acetyl-CoA + n-octyl alpha-glucopyranoside -> CoA + n-octyl 6-O-acetyl-alpha-glucopyranoside [Escherichia coli]; acetyl-CoA + n-octyl beta-D-glucopyranoside -> CoA + n-octyl 6-O-acetyl-beta-D-glucopyranoside [Escherichia coli]; acetyl-CoA + n-octyl beta-D-thioglucopyranoside -> CoA + n-octyl 6-O-acetyl-beta-D-thioglucopyranoside [Escherichia coli]; acetyl-CoA + nigerose -> CoA + 3-O-(6-O-acetyl-alpha-D-glucopyranosyl)-D-glucopyranose [Escherichia coli]; acetyl-CoA + sucrose -> CoA + beta-D-fructofuranosyl 6-O-acetyl-alpha-D-glucopyranoside [Escherichia coli]; fucose and myo-inositol are not substrates, glucose-1-phosphate, UDP-glucose or ADP-glucose are very poor substrates or nonsubstrates, C6 glucose derivatives are not substrates [Escherichia coli]
pH optimum: 7.8 [Escherichia coli]
pH range: 4-9 [Escherichia coli]
Thermal stability: 40 °C (stable for at least 4 h) [Escherichia coli]
Crystal structure: crystals belong to space group C222(1), a 64.7 A, b 106.6 A and c 0 176.0 A [Escherichia coli]
Cloning: cloning of the maa gene and overexpression of MAT [Escherichia coli]
Application: nutrition (biotechnologically attractive for the modification of starch and maltooligosaccharides) [Escherichia coli]
Names used: maa gene product [Escherichia coli]; MAT [Escherichia coli]

Dippel, R.; Boos, W. The maltodextrin system of Escherichia coli: metabolism and transport (2005), J. Bacteriol., 187, 8322-8331.
Organisms: Escherichia coli
Natural substrates and products: strains lacking MalQ and maltose transacetylase are tested for their ability to accumulate maltose. At 1.8 nM external maltose, the ratio of internal to external maltose concentration under equilibrium conditions reaches 10ooooo to 1 but declines at higher external maltose concentrations. The maximal internal level of maltose at increasing external maltose concentrations is around 100 mM
Substrates and products: acetyl-CoA + maltose -> CoA + 6-O-acetyl-alpha-D-glucopyranosyl-(1->4)-D-glucose (enzyme does not use maltodextrins larger than maltose as a substrate)